Esm1, endothelial cell-specific molecule 1 (Rattus norvegicus)
============================================================

Lipid-related gene in the LIPID MAPS Proteome Database (LMP012710). Gene ID 64536. UniProt P97682.

Synonyms: Pg25;
Map Location: 2q14
Summary: secreted protein mainly expressed in endothelial cells; may be involved in lung-kidney interaction [RGD, Feb 2006]
GO process: positive regulation of cell proliferation (IEA); positive regulation of hepatocyte growth factor receptor signaling pathway (IEA); regulation of cell growth (IEA); sprouting angiogenesis (IEA)
GO component: extracellular region (IEA)
Domains: IGFBP-like; Insulin-like growth factor binding protein, N-terminal